Pathway figure: Identification of QTLs controlling hydrolyzable tannin contents derived from a wild tea relative, Camellia taliensis
Paper: Identification of QTLs controlling hydrolyzable tannin contents derived from a wild tea relative, Camellia taliensis
. Kazuhiro Takayama, et al. Breed Sci. 2025 Sep;75(4). PMC13051635, F1

Caption: Tannin biosynthesis pathway in tea
